γ-KTx1.7
Type: peptide

Targets:
1. Kv11.1 [KCNH2] (channel blocker; pKd 7.9; human; PMID 18338253)
2. Kv11.2 [KCNH6] (gating inhibitor; pKd 8.8; human; PMID 18338253)